(-)-Jasmonoyl-L-isoleucine (cpd19962) in ModelSEED biochemistry

formula C18H28NO4, charge -1, mass 323.0; SMILES CC/C=C\C[C@H]1C(=O)CC[C@@H]1CC(=O)N[C@H](C(=O)[O-])[C@@H](C)CC; InChIKey IBZYPBGPOGJMBF-QRHMYKSGSA-M

Synonyms: (-)-JA-L-Ile; (-)-jasmonate-L-isoleucine; (-)-jasmonic acid L-isoleucine; (-)-jasmonic acid L-isoleucine conjugate; (-)-jasmonyl-L-isoleucine; N-[(3R,7R)-(-)-Jasmonoyl]-(S)-isoleucine

KEGG C18699; MetaCyc CPD-11232

Formed in:
- ATP + L-Isoleucine + Jasmonate <=> PPi + AMP + H+ + (-)-Jasmonoyl-L-isoleucine (rxn20909, EC 6.3.-.-)
Consumed in:
- (-)-Jasmonoyl-L-isoleucine <=> (+)-7-iso-JA-L-Ile (rxn20927)